Organism: Homo sapiens

Complexes listed under this subunit:
- [this subunit] x2 [PDB; PDB:4x7q, PDB:2iwi]

Subunit: PIM2